PVR signalling
Organism: Mus musculus
Source: CellChatDB v2

Ligand -> receptor pairs (+ joins subunits):
- Pvr -> Cd226 (cell-cell contact; KEGG: mmu04514)
- Pvr -> Tigit (cell-cell contact; KEGG: mmu04514)

Ligand-side genes: Pvr
Receptor genes: Cd226 (CD226 antigen); Tigit (T-cell immunoreceptor with Ig and ITIM domains)